MNXR207299: reaction in the MetaNetX namespace

Reaction: hydrogencarbonate (MNXM1094693) [side 1] + prostaglandin-e3 (MNXM1560469) [side 2] + glutathione (MNXM490899) [side 1] = hydrogencarbonate (MNXM1094693) [side 2] + prostaglandin-e3 (MNXM1560469) [side 1] + glutathione (MNXM490899) [side 2]
Mass and charge balanced. Transport between compartments.

The same reaction in each source database:
- VMH r2329: Bicarbonate [cytosol] + Reduced glutathione [cytosol] + prostaglandin-e3 [extracellular] => Bicarbonate [extracellular] + Reduced glutathione [extracellular] + prostaglandin-e3 [cytosol]
